Meta-organism entangled metabolic pathway of microbial 3M3SH malodor biotransformation steered by human precursor thiol conjugate substrate in ABCC11 haplotypes
Interplay of human ABCC11 transporter gene variants with axillary skin microbiome functional genomics. Bruce R. Stevens, et al. Sci Rep. 2024;14(NA). PMC11564711, F6

Meta-organism entangled metabolic pathway of microbial 3M3SH malodor biotransformation steered by human precursor thiol conjugate substrate in ABCC11 haplotypes. Results assimilated into a functional cartoon model of skin microbiome/human mutualism that entangles human ABCC11 transporter activity and microbial pyruvate + 3M3SH biosynthesis in osmidrosis. Steps are as follows. Host axillary apocrine gland metabolism initially generates S-glutathione-3M3SH conjugate molecules that are transported into intracellular vesicles by ABCC11 membrane transporters. Within the vesicles, S-glutathione-3M3SH is converted to S-Cys-Gly-3M3SH by a gamma-glutamyl transferase step9. Shedding of fragmented vesicles onto the skin surface exposes the S-Cys-Gly-3M3SH, becoming available for commensal bacteria uptake transport via POT10,11. Relative magnitude concentrations of the human thiols on the skin surface are proportional to ABCC11 functional transporter activity, as positively correlated with expression by copy numbers of the wild type C allele vs. mutant T allele SNP rs17822931 (CC ~ CT > TT). A unique anthropogenic clade of Staphylococcusexploits host-supplied thiol substrates to generate pyruvate as an energy source along with 3M3SH byproduct10,12. Niche suitability of host axillae to adapt Staphylococcus residence harbored on its skin depends on the presence of the starting S-Cys-Gly-3M3SH conjugated thiol precursor supplied by host’s shed apocrine gland vesicles. Thus, relative abundance of Staphylococcus harbored on axillae skin is positively correlated with copies of the C allele (CC ~ CT > TT). Volatile 3M3SH is the dominating thiol byproduct of the pyruvate biosynthesis, contributing to axillary malodor phenotype, in particular attributable to Staphylococcus hominis expression of these enzymes7–14,16,18. The meta-organism mutualism genomics of odor binary phenotype manifests as a host Mendelian autosomal recessive familial trait, as in Fig. 5. The microbial transporter and enzymes are described in Fig. 4. Key: “S-glutathione-3M3SH” is glutathione-S-3-methyl-3-sulfanylhexan-1-ol conjugate; “S-Cys-Gly-3M3SH” is (S-(6-hydroxy-4-methylhexan-4-yl)-L-cysteinylglycine); “Cys-3M3SH” is (S-(6-hydroxy-4-methylhexan-4-yl)-L-cysteine); “3M3SH” is (3-methyl-3-sulfanylhexan-1-ol)
